Reaction catalysed:
- sucrose + A = 3-dehydro-alpha-D-glucosyl beta-D-fructofuranoside + AH2
Rhea reactions: sucrose + A = 3-dehydro-alpha-D-glucosyl beta-D-fructofuranoside + AH2 (RHEA:16589)

This is EC 1.1.99.13, glucoside 3-dehydrogenase (acceptor).
Other names: D-aldohexopyranoside dehydrogenase; D-glucoside 3-dehydrogenase
Class: Oxidoreductases (EC 1.-.-.-) > Acting on the CH-OH group of donors (EC 1.1.-.-) > With other acceptors (EC 1.1.99.-)
Comments:
- The enzymes from members of the Rhizobiaceae family (such as Agrobacterium tumefaciens) act on disaccharides that contain a glucose moiety at the non-reducing end, such as sucrose, trehalose, leucrose, palatinose, trehalulose, and maltitol, forming the respective 3'-keto derivatives. cf. EC 1.1.2.11.
